EC 1.11.2.3: plant seed peroxygenase (BRENDA) (part 1 of 2)
Synonyms: caleosin, caleosin-like protein, Clo-1, Clo-3, CLO3, epoxygenase, hydrogen peroxide-reducible hemoprotein, hydroperoxide-dependent peroxygenase, peroxygenase RD20, peroxygenase, hydroperoxide-dependent hydroxylase, plant peroxygenase, PXG, PXG1, PXG2, PXG4, RD20, soybean peroxygenase
MetaCyc pathways: cutin biosynthesis; traumatin and (Z)-3-hexen-1-yl acetate biosynthesis; vernolate biosynthesis III

Protein in Arabidopsis thaliana: studied in [Hanano 2006, Rahman 2018b]; ecotype Columbia [Partridge 2009]; PXG4 (Q9CAB7) [Blee 2012]; PXG4 (Q9CAB7) (isoform ClO4) [Kim 2011]; PXG3 (O22788) [Shimada 2015, Blee 2014, Hanano 2015]; ecotype Wassilewskija [Brunetti 2021]; ecotype Columbia-0 [Pineau 2021]
Natural substrates and products in Arabidopsis thaliana: aniline + cumene hydroperoxide -> ? [Hanano 2006]; linoleic acid + cumene hydroperoxide -> ? [Hanano 2006]; methyl 4-tolyl sulfide + cumene hydroperoxide -> ? [Hanano 2006]; oleic acid + cumene hydroperoxide -> cis-9,10-epoxystearic acid + ? [Hanano 2006]; thiobenzamide + cumene hydroperoxide -> ? [Hanano 2006]; aniline + cumene hydroperoxide -> nitrosobenzene + ? [Partridge 2009]; linoleic acid + cumene hydroperoxide -> ? (product: 64% conversion, physiological linoleic and linolenic acids are the preferred substrates for isoform PXG4) [Blee 2012]; linolenic acid + cumene hydroperoxide -> linolenic acid 9,10-15,16-diepoxide + ? (74% conversion, physiological linoleic and linolenic acids are the preferred substrates for isoform PXG4; product: major product, (R),(S)-epoxide enantiomers) [Blee 2012]; enzyme is an efficient fatty acid epoxygenase, catalyzing the oxidation of cis double bonds of unsaturated fatty acids. The C-12,13 double bond of these unsaturated fatty acids is the least favoured. Isoform PXG4 catalyzes exclusively the formation of (R),(S)-epoxide enantiomers, which is the absolute stereochemistry of the epoxides found in planta. Poor substrate: oleic acid methyl ester [Blee 2012]; 13-hydroperoxyoctadecatrienoic acid + H2O2 -> 13-hydroxyoctadecatrienoic acid + ? [Shimada 2015]; 13-hydroxyoctadecatrienoic acid + H2O2 -> 15,16-epoxy-13-hydroperoxyoctadecadienoic acid + ? [Shimada 2015]; 2-hydroperoxyoctadecatrienoic acid + H2O2 -> 2-hydroxyoctadecatrienoic acid + ? [Shimada 2015]
Substrates and products in Arabidopsis thaliana: 13-hydroperoxy-9,11-octadecadienoic acid + H2O2 -> ? [Blee 2014]; aniline + cumene hydroperoxide -> N-phenylhydroxylamine + H2O [Blee 2014]; linoleic acid + 13-hydroperoxy-9,11-octadecadienoic acid -> ? (13-hydroperoxy-9,11-octadecadienoic acid is the most active cosubstrate) [Blee 2014]; linoleic acid + cumene hydroperoxide -> ? [Blee 2014]; linoleic acid + H2O2 -> ? [Blee 2014]; linolenic acid + 13-hydroperoxy-9,11-octadecadienoic acid -> ? (13-hydroperoxy-9,11-octadecadienoic acid is the most active cosubstrate) [Blee 2014]; linolenic acid + cumene hydroperoxide -> ? [Blee 2014]; linolenic acid + H2O2 -> ? [Blee 2014]; oleic acid + 13-hydroperoxy-9,11-octadecadienoic acid -> ? (13-hydroperoxy-9,11-octadecadienoic acid is the most active cosubstrate) [Blee 2014]; oleic acid + cumene hydroperoxide -> ? [Blee 2014]; oleic acid + H2O2 -> ? [Blee 2014]; lauric acid + NADPH + H+ -> ? [Pineau 2021]; linoleic acid + NADPH + H+ -> 12,13-epoxy-octadec-cis-9-enoic acid + NADP+ [Pineau 2021]
Cofactors in Arabidopsis thaliana: heme (isoform PXG1 is a hemoprotein) [Hanano 2006]; heme (contains a protoheme of type b, with 0.6 nmol of heme per mg protein) [Blee 2012]; heme [Shimada 2015, Blee 2014, Hanano 2015]
Metals and ions in Arabidopsis thaliana: Ca2+ (the enzyme contains a Ca2+ binding motif, calcium is crucial for its peroxygenase activity) [Hanano 2006]; Ca2+ (the Clo-3 protein binds one atom of calcium per molecule) [Partridge 2009]; Ca2+ (required) [Blee 2012]; Ca2+ (the enzyme is a calcium-binding protein) [Brunetti 2021]
Inhibitors (-) in Arabidopsis thaliana: 2-mercaptoethanol (the sulfoxidation of thiobenzamide, catalyzed by isoform PXG1, is completely abolished in the presence of 1 mM 2-mercaptoethanol (competitive inhibitor)) [Hanano 2006]; terbufos (a suicide substrate for plant peroxygenases, and at a concentration of 3 mM, it effectively inactivates the activity of isoform PXG1) [Hanano 2006]
Function in Arabidopsis thaliana: physiological function (the membrane-bound isoform of caleosin plays a putative role as a peroxygenase involved in oxylipin metabolism during biotic and abiotic stress responses in Arabidopsis. Clo-3 is involved in the generation of oxidised fatty acids in stress-related signalling pathways involving both ABA and salicylic acid. Clo-3 is part of an oxylipin pathway induced by multiple stresses and may also generate fatty acid derived anti-fungal compounds for plant defence) [Partridge 2009]; physiological function (at the seed germination stage, a loss-of-function mutant is hypersensitive to abscisic acid, salt and mannitol stresses, whereas isoform CLO4-overexpressing lines are more hyposensitive to those stresses than the wild type. In adult stage, loss-of-function mutant and overexpressing plants show enhanced and decreased drought tolerance, respectively. Following exposure to exogenous abscisic acid, the expression of key abscisic acid-dependent regulatory genes, such as ABF3 and ABF4, is up-regulated in the loss-of-function mutant, while it is down-regulated in overexpressing lines) [Kim 2011]; metabolism (peroxygenase CLO3 and alpha-dioxygenase together catalyze a coupling reaction to produce the antifungal compound 2-hydroxyoctadecanoic acid from alpha-linolenic acid) [Shimada 2015]; physiological function (the enzyme mediates gibberellin-dependent flowering time, abscisic acid sensitivity, and tolerance to oxidative stress. The enzyme also confers tolerance against stress induced by Paraquat, Rose Bengal, heavy metal, and the synthetic auxins 1-naphthaleneacetic acid and 2,4-dichlorophenoxyacetic acid) [Blee 2014]; physiological function (the enzyme is involved in the control of cell death during Arabidopsis responses to pathogens. Plants overexpressing the enzyme exhibit an alteration of their leaf cuticle wax components and an increased resistance to the pathogens Alternaria brassicicola or Pseudomonas syringae) [Hanano 2015]; physiological function (the enzyme interacts with the alpha subunit of the heterotrimeric G-protein complex in Arabidopsis and affects etiolation and leaf morphology. The enzyme plays a key role in the signaling pathway controlling hypocotyl length in dark grown seedlings and in leaf morphology) [Brunetti 2021]
Expression in Arabidopsis thaliana: up-regulated (isoform Clo-3 is highly upregulated following exposure to abiotic stresses, such as salt and drought or treatment with salicylic acid or 2,6-dichloroisonicotinic acid, and to biotic stress such as Leptosphaeria maculans infection) [Partridge 2009]; down-regulated (expression is down-regulated following exposure to exogenous abscisic acid and salt stress) [Kim 2011]; up-regulated (the enzyme is strongly induced by drought, salt and abscisic acid) [Brunetti 2021]
Localisation in Arabidopsis thaliana: membrane (integral membrane protein) [Hanano 2006]; microsome [Hanano 2006]; chloroplast envelope (isoform Clo-3) [Partridge 2009]; membrane [Partridge 2009]; microsome (isoform Clo-3) [Partridge 2009]; membrane (associated with membrane) [Blee 2012]; oil body [Shimada 2015]
Source tissue in Arabidopsis thaliana: seed [Hanano 2006, Brunetti 2021, Rahman 2018b]; flower (isoform Clo-3) [Partridge 2009]; leaf (isoform Clo-3) [Partridge 2009]; root (isoform Clo-3) [Partridge 2009]; seed (isoform Clo-1) [Partridge 2009]; silique (isoform Clo-3) [Partridge 2009]; stem (isoform Clo-3) [Partridge 2009]; flower (expression in root, stem, leaf and flower) [Blee 2012]; leaf (expression in root, stem, leaf and flower) [Blee 2012]; root (expression in root, stem, leaf and flower) [Blee 2012]; stem (expression in root, stem, leaf and flower) [Blee 2012]; guard cell (dominantly expressed in vascular bundles in most organs as well as in the guard cells) [Kim 2011]; vascular bundle (dominantly expressed in vascular bundles in most organs as well as in the guard cells) [Kim 2011]; leaf [Shimada 2015, Blee 2014, Pineau 2021]; carpel [Pineau 2021]; flower bud (highest expression) [Pineau 2021]; petal [Pineau 2021]; root [Pineau 2021]; silique [Pineau 2021]; stamen [Pineau 2021]
Post-translational modification in Arabidopsis thaliana: glycoprotein [Hanano 2006]; sumoylation (isoform PXG1 possesses a high sumoylation potentiality at the position Lys-196) [Hanano 2006]; phosphoprotein (Clo-3 is phosphorylated in response to salt stress) [Partridge 2009]
Variants in Arabidopsis thaliana: H138V (the mutant possess only 4% of the heme content wild type isoform PXG1) [Hanano 2006]; H70V (the heme content of the mutant is barely measurable (less than 1%) as compared to the wild type isoform PXG1) [Hanano 2006]; D70A (the disruption of calcium-binding in this mutant abolishes the interaction with the heterotrimeric G-protein complex GPA1. The mutant has altered leaf development) [Brunetti 2021]; E81R (the disruption of calcium-binding in this mutant abolishes the interaction with the heterotrimeric G-protein complex GPA1. The mutant has altered leaf development) [Brunetti 2021]
Subunits in Arabidopsis thaliana: x * 25000, seed-specific isoform Clo-1, SDS-PAGE [Partridge 2009]; x * 27000, microsomal isoform Clo-3, SDS-PAGE [Partridge 2009]; x * 24000, SDS-PAGE [Blee 2012]; x * 28000, SDS-PAGE [Blee 2014]
Molecular weight in Arabidopsis thaliana: 32000 Da (SDS-PAGE) [Hanano 2006]; 25000 Da (x * 25000, seed-specific isoform Clo-1, SDS-PAGE) [Partridge 2009]; 27000 Da (x * 27000, microsomal isoform Clo-3, SDS-PAGE) [Partridge 2009]; 24000 Da (x * 24000, SDS-PAGE) [Blee 2012]
Cloning in Arabidopsis thaliana: expressed in Saccharomyces cerevisiae [Hanano 2006, Blee 2014]; expression in Saccharomyces cerevisiae [Blee 2012]; expression in Escherichia coli [Kim 2011]; expressed in Nicotiana benthamiana leaves and in Escherichia coli BL21 (DE3) cells [Brunetti 2021]; expressed in Saccharomyces cerevisiae strain WAT11 [Pineau 2021]
Purification in Arabidopsis thaliana: DEAE-Trisacryl 300 gel filtration and CM-Sepharose column chromatography [Hanano 2006]; nickel agarose bead chromatography and HiTrap Q FF Sepharose column chromatography [Brunetti 2021]
Names used in Arabidopsis thaliana: caleosin [Hanano 2006, Partridge 2009, Shimada 2015, Blee 2014, Hanano 2015, Brunetti 2021]; plant peroxygenase [Hanano 2006]; PXG1 (isoform) [Hanano 2006]; PXG2 (isoform) [Hanano 2006]; Clo-1 (caleosin isoform) [Partridge 2009]; Clo-3 (caleosin isoform) [Partridge 2009]; PXG4 [Blee 2012]; caleosin-like protein [Kim 2011]; CLO3 [Shimada 2015]; RD20 [Blee 2014]; peroxygenase RD20 [Hanano 2015]; RD20/CLO3 [Brunetti 2021]; CYP77B1 [Pineau 2021]; fatty acid epoxygenase [Pineau 2021]; caleosin/peroxygenase [Rahman 2018b]; CLO/PXG [Rahman 2018b]

Protein in Avena sativa: studied in [Piazza 2004, Piazza 2006, Hanano 2006, Piazza 2003, Lequeu 2003, Hamberg 1996]; G1JSL4 [Meesapyodsuk 2011]
Natural substrates and products in Avena sativa: (9Z,12Z,15Z)-octadeca-9,12,15-trienoic acid + tert-butyl hydroperoxide -> (12Z,15Z)-9,10-epoxyoctadeca-12,15-dienoic aicd + (9Z,12Z)-15,16-epoxy-9,12-octadecadienoic acid + ? [Piazza 2006]; 2 linolenic acid + 3 tert-butyl hydroperoxide -> (12Z,15Z)-9-epoxyoctadec-12,15-dienoic acid + (12Z)-9,15-diepoxyoctadec-12-enoic acid + 3 tert-butanol [Piazza 2006]; linoleic acid + tert-butyl hydroperoxide -> 9,10-epoxy-octadecanoic acid + tert-butanol [Piazza 2006]; the enzyme does not oxidize diacylglycerol and triacylglycerol [Piazza 2006]; aniline + cumene hydroperoxide -> ? [Hanano 2006]; linoleic acid + cumene hydroperoxide -> ? [Hanano 2006]; methyl 4-tolyl sulfide + cumene hydroperoxide -> ? [Hanano 2006]; oleic acid + cumene hydroperoxide -> cis-9,10-epoxystearic acid + ? [Hanano 2006]; thiobenzamide + cumene hydroperoxide -> ? [Hanano 2006]
Substrates and products in Avena sativa: N-iso-butyl-(9Z,12Z,15Z)-octadecatrienamide + tert-butyl hydroperoxide -> N-iso-butyl-9,10-15,16-diepoxy-(12Z)-octadecenamide + ? [Piazza 2004]; 2-methylhept-1-ene + tert-butyl hydroperoxide -> 2-methyl-2-pentyloxirane + ? [Piazza 2003]; cis-2-heptene + tert-butyl hydroperoxide -> 2-butyl-3-methyl-cis-oxirane + ? (product: 93.9% yield) [Piazza 2003]; cis-3-heptene + tert-butyl hydroperoxide -> 2-ethyl-3-propyl-cis-oxirane + ? (product: 72.7% yield) [Piazza 2003]; cyclohexene + tert-butyl hydroperoxide -> 7-oxabicyclo-[4.1.0]-heptane + ? (product: 70.5% yield) [Piazza 2003]; hept-1-ene + tert-butyl hydroperoxide -> 2-pentyloxirane + ? (product: 2.8% yield) [Piazza 2003]; linoleate + tert-butyl hydroperoxide -> (9Z)-12,13-epoxyoctadec-9-enoate + (12Z)-9,10-epoxyoctadec-12-enoate + 9,10-12,13-diepoxy-octadecanoate + ? (product: 23.4% yield, 25.4% yield and 46.7% yield, respectively) [Piazza 2003]; linoleate methyl ester + tert-butyl hydroperoxide -> methyl 12,13-epoxy-9(Z)-octadecenoate + methyl 9,10-epoxy-12(Z)-octadecenoate + methyl 9,10-12,13-diepoxyoctadecanoate + ? (product: 17.6% yield, 21.9% yield and 49.5% yield, respectively) [Piazza 2003]; linolenate + tert-butyl hydroperoxide -> ? (product: 0.6% monoepoxy product and 91.6% diepoxy product) [Piazza 2003]; methyl (13Z)-docos-13-enoate + tert-butyl hydroperoxide -> methyl behenate 13,14-epoxide + H2O (product: 26.9% yield) [Piazza 2003]; methyl linolenate + tert-butyl hydroperoxide -> ? (product: 14.3% monoepoxy product and 78.3% diepoxy product) [Piazza 2003]; oleate + tert-butyl hydroperoxide -> methyl 9,10-epoxyoctadecanoate + ? (product: 99.8% yield) [Piazza 2003]; oleate methyl ester + tert-butyl hydroperoxide -> methyl 9,10-epoxyoctadecanoate + ? (product: 93.9% yield) [Piazza 2003]; ricinoleate + tert-butyl hydroperoxide -> 9,10-epoxy-12-hydroxyoctadecanoate + ? (product: 73.6% yield) [Piazza 2003]; styrene + tert-butyl hydroperoxide -> epoxyethyl benzene + ? (product: 57.4% yield) [Piazza 2003]; trans-2-heptene + tert-butyl hydroperoxide -> 2-butyl-3-methyl-trans-oxirane + ? (product: 26.6% yield) [Piazza 2003]; oleic acid + cumene hydroperoxide -> ? [Lequeu 2003]; parathion ethyl + cumene hydroperoxide -> paraoxon + ? [Lequeu 2003]; (10E,12Z,9S)-9-hydroperoxy-octadec-10,12-dienoate + H2O2 -> (10E,12Z,9S)-9-hydroxyoctadec-10,12-dienoate + H2O [Hamberg 1996]; (10E,12Z,9S)-9-hydroxyoctadec-10,12-dienoate + H2O2 -> (10E,12R,13S,9S)-12,13-epoxy-9-hydroxy-octadec-10-enoate + H2O [Hamberg 1996]
Substrates and products in Avena sativa: indole + H2O2 -> indoxyl + H2O [Hamberg 1996]; linoleate + H2O2 -> (12Z,9R,10S)-9,10-epoxyoctadec-12-enoate + H2O [Hamberg 1996]; oleate + H2O2 -> ? [Hamberg 1996]; 10-cis-heptadecenoic acid + cumene hydroperoxide -> 10,11-epoxyheptadecanoic acid + ? (94% of the activity with oleic acid) [Meesapyodsuk 2011]; 10-cis-pentadecenoic acid + cumene hydroperoxide -> 10,11-epoxypentadecanoic acid + ? (98% of the activity with oleic acid) [Meesapyodsuk 2011]; 9-cis-hexadecenoic acid + cumene hydroperoxide -> 9,10-epoxy hexadecanoic acid + ? (89% of the activity with oleic acid) [Meesapyodsuk 2011]; linoleic acid + cumene hydroperoxide -> ? (47% of the activity with oleic acid) [Meesapyodsuk 2011]; isoform PXG1 catalyzes the strictly hydroperoxide-dependent epoxidation of unsaturated fatty acids. It prefers hydroperoxy-trienoic acids over hydroperoxydienoic acids as oxygen donors to oxidize a wide range of unsaturated fatty acids with cis double bonds. Phospholipids and acyl-CoA are not effective substrates and it will only use free fatty acid or fatty acid methyl esters as substrates. Both hydroperoxy-dienoic and hydroperoxy-trienoic acids are effectively utilized as oxygen donors, with hydroperoxy-trienoic acids being more efficiently reduced [Meesapyodsuk 2011]; oleic acid + cumene hydroperoxide -> ? (preferred substrate) [Meesapyodsuk 2011]
Cofactors in Avena sativa: heme [Hanano 2006, Piazza 2003, Hamberg 1996]
Metals and ions in Avena sativa: peroxygenase activity is not stimulated by Ca2+ [Piazza 2006]; Ca2+ (the enzyme contains a Ca2+ binding motif, calcium is crucial for peroxygenase activity) [Hanano 2006]
Inhibitors (-) in Avena sativa: disulfoton [Lequeu 2003]; paraoxon has no effect on oleic acid epoxidase activity [Lequeu 2003]; O,O-dimethyl O-(4-nitrophenyl)phosphorothioate [Lequeu 2003]; parathion (suicide inhibition) [Lequeu 2003]; phorate [Lequeu 2003]; terbufos (48% residual activity at 0.01 mM and 27% residual activity at 0.02 mM) [Lequeu 2003]
Ki in Avena sativa: 0.01 mM for terbufos (in 0.1 M KH2PO4, at pH 7.0 and 26°C) [Lequeu 2003]
IC50 in Avena sativa: 0.02 mM for terbufos (in 0.1 M KH2PO4, at pH 7.0 and 26°C) [Lequeu 2003]; 0.08 mM for parathion (in 0.1 M KH2PO4, at pH 7.0 and 26°C) [Lequeu 2003]; 0.09 mM for phorate (in 0.1 M KH2PO4, at pH 7.0 and 26°C) [Lequeu 2003]; 0.13 mM for O,O-dimethyl O-(4-nitrophenyl)phosphorothioate (in 0.1 M KH2PO4, at pH 7.0 and 26°C) [Lequeu 2003]; 0.15 mM for disulfoton (in 0.1 M KH2PO4, at pH 7.0 and 26°C) [Lequeu 2003]
Function in Avena sativa: malfunction (inactivation of peroxygenase results in a dramatic decrease of cuticular epoxide content accompanied by a reduced thickness of the cuticle) [Lequeu 2003]; physiological function (peroxygenase is able to catalyze in vitro the epoxidation step required for the biosynthesis of C18 cutin monomers) [Lequeu 2003]
Localisation in Avena sativa: membrane (integral membrane protein) [Hanano 2006]; microsome [Hanano 2006, Meesapyodsuk 2011]; membrane [Piazza 2003, Hamberg 1996]; membrane (associated with membrane) [Meesapyodsuk 2011]
Source tissue in Avena sativa: seed [Piazza 2004, Piazza 2006, Hanano 2006, Piazza 2003, Lequeu 2003, Hamberg 1996]
Post-translational modification in Avena sativa: glycoprotein [Hanano 2006]
Molecular weight in Avena sativa: 27000 Da (SDS-PAGE) [Hanano 2006]
pH optimum in Avena sativa: 6-7 [Piazza 2006]; 7 [Meesapyodsuk 2011]
pH range in Avena sativa: 5-9 [Meesapyodsuk 2011]
Temperature optimum in Avena sativa: 45 °C [Meesapyodsuk 2011]
Cloning in Avena sativa: expressed in Saccharomyces cerevisiae [Hanano 2006]; expression in Pichia pastoris and Escherichia coli [Meesapyodsuk 2011]
Purification in Avena sativa: Ni-NTA column chromatography [Hanano 2006]
Names used in Avena sativa: plant peroxygenase [Piazza 2006, Hanano 2006, Piazza 2003, Lequeu 2003]; caleosin [Hanano 2006]; PXG [Hanano 2006]; PXG1 [Meesapyodsuk 2011]

Protein in Phoenix dactylifera: LOC103696190 (A0A8B7BGA2) (cultivar Khalas) [Hanano 2021]; cultivar Sukary [Rahman 2018b]; cultivar Khalas [Hanano 2018]
Substrates and products in Phoenix dactylifera: 13-hydroperoxy-9,11E,15Z-octadecatrienoic acid + H2O2 -> ? [Hanano 2021]; 13-hydroperoxy-9Z,11E-octadecadienoic acid + H2O2 -> ? [Hanano 2021]; aniline + H2O2 -> nitrosobenzene + ? [Hanano 2021]; the enzyme shows null reductase activity towards 9-hydroperoxy-10E,12Z-octadecadienoic and a weak activity towards 9-hydroperoxy-10E,12,15Z-octadecatrienoic acid [Hanano 2021]; alphax1elinolenic acid + 7-HpHxTrE -> ? [Hanano 2018]; arachidonic acid + 7-HpHxTrE -> ? (weak substrate) [Hanano 2018]; linoleic acid + 7-HpHxTrE -> ? [Hanano 2018]; myristoleic acid + 7-HpHxTrE -> ? [Hanano 2018]; oleic acid + 11-HpHxTrE -> ? [Hanano 2018]; oleic acid + 13-HpODE -> ? [Hanano 2018]; oleic acid + 13-HpOTrE -> ? [Hanano 2018]; oleic acid + 7-HpHxTrE -> ? (high activity) [Hanano 2018]; oleic acid + 9-HpODE -> ? [Hanano 2018]; oleic acid + 9-HpOTrE -> ? [Hanano 2018]; oleic acid + cumene hydroperoxide -> ? [Hanano 2018]; oleic acid + H2O2 -> ? [Hanano 2018]; palmitic acid + 11-HpHxTrE -> ? [Hanano 2018]; palmitic acid + 13-HpODE -> ? [Hanano 2018]; palmitic acid + 13-HpOTrE -> ? [Hanano 2018]; palmitic acid + 7-HpHxTrE -> ? (highest activity) [Hanano 2018]; palmitic acid + 9-HpODE -> ? [Hanano 2018]; palmitic acid + 9-HpOTrE -> ? [Hanano 2018]; palmitic acid + cumene hydroperoxide -> ? [Hanano 2018]; palmitic acid + H2O2 -> ? [Hanano 2018]; palmitoleic acid methyl ester + 7-HpHxTrE -> ? (excellent substrate) [Hanano 2018]
Metals and ions in Phoenix dactylifera: Ca2+ (contains Ca2+) [Hanano 2018]
Inhibitors (-) in Phoenix dactylifera: terbufos [Hanano 2021]; 2-mercaptoethanol (complete inhibition at 1 mM) [Hanano 2018]; EDTA (the removal of Ca+2 by dialysis of isoform PXG2 against EDTA completely abolishes its co-oxidative properties) [Hanano 2018]; terbufos (complete inhibition at 3 mM) [Hanano 2018]
Function in Phoenix dactylifera: physiological function (the enzyme is implicated in the establishment of a dioxin-specific oxylipin signature in date palm leaves soon after their exposure to these pollutants) [Hanano 2021]
Expression in Phoenix dactylifera: up-regulated (the enzyme activity is increased by about 3.6 and 6.1fold in leaves exposed to 10 and 50 ng/l of 2,3,7,8-tetrachlorodibenzo-4-dioxin, respectively, compared with controls) [Hanano 2021]; up-regulated (isoform PXG2 transcripts increase about 1.6 and 2.5fold in roots exposed to 10 and 50 ng/l 2,3,7,8-tetrachlorodibenzo-4-dioxin, respectively) [Hanano 2018]
Source tissue in Phoenix dactylifera: leaf [Hanano 2021]; seedling [Hanano 2021]; seed [Rahman 2018b]; root (mainly expressed in the apical zone of young roots) [Hanano 2018]
Subunits in Phoenix dactylifera: x * 27000, SDS-PAGE [Hanano 2018]
Purification in Phoenix dactylifera: Ni2+-affinity column chromatography [Hanano 2018]
Names used in Phoenix dactylifera: caleosin/peroxygenase [Hanano 2021, Rahman 2018b, Hanano 2018]; PXG4 [Hanano 2021]; CLO/PXG [Rahman 2018b]; 9-hydroperoxide fatty acid reductase [Hanano 2018]; PXG2 (isoform) [Hanano 2018]

Protein in Pisum sativum: studied in [Doerge 1984, Ishimaru 1979]
Natural substrates and products in Pisum sativum: peroxygenase exists in nature as a complex with a carotenoid-binding macromolecule [Ishimaru 1979]
Substrates and products in Pisum sativum: 4-chloroaniline + H2O2 -> 4-chloronitrosobenzene + ? [Doerge 1984]; thiobenzamide and thioacetamide are no substrates [Doerge 1984]; phenylsulfide + H2O2 -> phenylsulfoxide + ? [Doerge 1984]; thioanisole + H2O2 -> ? [Doerge 1984]; indole + H2O2 -> ? [Ishimaru 1979]; indole + linoleic acid hydroperoxide -> ? [Ishimaru 1979]
Cofactors in Pisum sativum: heme [Doerge 1984]; heme (the purified enzyme preparation contains 3.2 nmol of protoheme/mg of protein) [Ishimaru 1979]
KM in Pisum sativum: 0.031 mM for phenylsulfide (pH and temperature not specified in the publication) [Doerge 1984]; 0.12 mM for 4-chloroaniline (pH and temperature not specified in the publication) [Doerge 1984]; 0.123 mM for thioanisole (pH and temperature not specified in the publication) [Doerge 1984]; 0.07 mM for indole (partially purified enzyme, using linoleic acid hydroperoxide as cosubstrate, at pH 7.2 and 25°C) [Ishimaru 1979]; 0.08 mM for indole (partially purified enzyme, using linoleic acid hydroperoxide as cosubstrate, at pH 7.2 and 25°C) [Ishimaru 1979]; 0.26 mM for linoleic acid hydroperoxide (partially purified enzyme, at pH 7.2 and 25°C) [Ishimaru 1979]; 1.3 mM for H2O2 (partially purified enzyme, at pH 7.2 and 25°C) [Ishimaru 1979]
Specific activity in Pisum sativum: 0.54 µmol/min/mg (unpurified microsomal enzyme, at pH 7.2 and 25°C) [Ishimaru 1979]; 3.4 µmol/min/mg (partially purified microsomal enzyme, at pH 7.2 and 25°C) [Ishimaru 1979]
Localisation in Pisum sativum: microsome [Doerge 1984, Ishimaru 1979]; membrane [Ishimaru 1979]
Source tissue in Pisum sativum: seed [Doerge 1984, Ishimaru 1979]
Subunits in Pisum sativum: heterotetramer (3 * 62500 + 1 * 41000, SDS-PAGE) [Ishimaru 1979]
Molecular weight in Pisum sativum: 41000 Da (3 * 62500 + 1 * 41000, SDS-PAGE) [Ishimaru 1979]; 62500 Da (3 * 62500 + 1 * 41000, SDS-PAGE) [Ishimaru 1979]; 230000 Da (gel filtration) [Ishimaru 1979]
pH optimum in Pisum sativum: 7.1 (partially purified enzyme, using 0.2 mM linoleic acid hydroperoxide as cosubstrate) [Ishimaru 1979]; 7.2 (membrane-bound enzyme, using 0.2 mM linoleic acid hydroperoxide as cosubstrate) [Ishimaru 1979]; 7.2 (partially purified enzyme, using 1.0 mM H2O2 as cosubstrate) [Ishimaru 1979]; 8.7 (membrane-bound enzyme, using 1.0 mM H2O2 as cosubstrate) [Ishimaru 1979]
Organic solvents in Pisum sativum: Glycerol (20% (v/v) glycerol remarkably stabilizes the enzyme. The enzyme extracted with cholate or deoxycholate is very stable in the presence of glycerol) [Ishimaru 1979]; Triton X-100 (the solubilized peroxygenase is unstable especially in the presence of Triton X-100) [Ishimaru 1979]; Tween (the solubilized peroxygenase is unstable especially in the presence of Tween 80) [Ishimaru 1979]
Purification in Pisum sativum: DEAF-cellulose column chromatography and agarose gel column chromatography [Ishimaru 1979]
Names used in Pisum sativum: hydrogen peroxide-reducible hemoprotein [Ishimaru 1979]; peroxygenase, hydroperoxide-dependent hydroxylase [Ishimaru 1979]

Protein in Glycine max: studied in [Magri 2005, Takamura 1996, Lequeu 2003]
Natural substrates and products in Glycine max: oleic acid + cumene hydroperoxide -> ? [Lequeu 2003]
Substrates and products in Glycine max: pyrogallol + H2O2 -> purpurogallin + H2O [Magri 2005]; (3Z)-hexenal + H2O2 -> (2E)-4-hydroxy-2-hexenal + H2O [Takamura 1996]; (3Z)-nonenal + H2O2 -> (2E)-4-hydroxy-2-nonenal + H2O [Takamura 1996]; linoleic acid + H2O2 -> ? [Takamura 1996]; oleic acid + H2O2 -> 9,10-epoxystearic acid [Takamura 1996]; parathion ethyl + cumene hydroperoxide -> paraoxon + ? [Lequeu 2003]
Inhibitors (-) in Glycine max: H2O2 (the enzyme is inhibited by hydrogen peroxide preincubation) [Takamura 1996]; disulfoton [Lequeu 2003]; paraoxon ethyl has no effect on oleic acid epoxidase activity [Lequeu 2003]; parathion ethyl (suicide inhibition) [Lequeu 2003]; parathion methyl [Lequeu 2003]; phorate [Lequeu 2003]; terbufos (48% residual activity at 0.01 mM and 27% residual activity at 0.02 mM) [Lequeu 2003]
Ki in Glycine max: 0.01 mM for terbufos (in 0.1 M KH2PO4, at pH 7.0 and 26°C) [Lequeu 2003]
IC50 in Glycine max: 0.02 mM for terbufos (in 0.1 M KH2PO4, at pH 7.0 and 26°C) [Lequeu 2003]; 0.08 mM for parathion ethyl (in 0.1 M KH2PO4, at pH 7.0 and 26°C) [Lequeu 2003]; 0.09 mM for phorate (in 0.1 M KH2PO4, at pH 7.0 and 26°C) [Lequeu 2003]; 0.13 mM for parathion methyl (in 0.1 M KH2PO4, at pH 7.0 and 26°C) [Lequeu 2003]; 0.15 mM for disulfoton (in 0.1 M KH2PO4, at pH 7.0 and 26°C) [Lequeu 2003]
Function in Glycine max: malfunction (inactivation of peroxygenase results in a dramatic decrease of cuticular epoxide content accompanied by a reduced thickness of the cuticle) [Lequeu 2003]; physiological function (peroxygenase is able to catalyze in vitro the epoxidation step required for the biosynthesis of C18 cutin monomers) [Lequeu 2003]
Localisation in Glycine max: membrane [Takamura 1996, Hamberg 1996]
Source tissue in Glycine max: seed coat [Magri 2005]; seed [Takamura 1996, Lequeu 2003]
pH optimum in Glycine max: 9.5 (for both (2E)-4-hydroxy-2-hexenal and (2E)-4-hydroxy-2-nonenal formation the optimal pH is 9.5) [Takamura 1996]
Temperature optimum in Glycine max: 45 °C (soluble enzyme) [Magri 2005]; 55 °C (immobilized enzyme) [Magri 2005]
Stability in Glycine max: enzyme immobilized on various polyaniline-based polymers retains 80% of its activity for 15 weeks. Immobilized enzyme shows a greatly improved tolerance to different organic solvents [Magri 2005]
Organic solvents in Glycine max: acetonitrile (soluble enzyme loses about 90% of its activity in 70% acetonitrile, the immobilized enzyme loses about 30% of its activity) [Magri 2005]
Names used in Glycine max: epoxygenase [Takamura 1996]; hydroperoxide-dependent peroxygenase [Takamura 1996]; plant peroxygenase [Lequeu 2003]; soybean peroxygenase [Hamberg 1996]

References:
[Magri 2005] Magri, M.; Miranda, M.; Cascone, O. Immobilization of soybean seed coat peroxidase on polyaniline: Synthesis optimization and catalytic properties (2005), Biocatal. Biotransform., 23, 339-346.
[Doerge 1984] Doerge, D.R.; Corbett, M.D. Oxidation of organosulfur compounds by the microsomal fraction of germinating pea seeds (Pisum sativum) (1984), Biochem. Biophys. Res. Commun., 121, 1001-1005.
[Takamura 1996] Takamura, H.; Gardner, H.W. Oxygenation of (3Z)-alkenal to (2E)-4-hydroxy-2-alkenal in soybean seed (Glycine max L.) (1996), Biochim. Biophys. Acta, 1303, 83-91.
[Piazza 2004] Piazza, G.J.; Foglia, T.A. Synthesis of a fatty tetrahydroxyamide using peroxygenase from oat seeds (2004), J. Am. Oil Chem. Soc., 81, 933-937.
[Piazza 2006] Piazza, G.J.; Foglia, T.A. One-pot synthesis of fatty acid epoxides from triacylglycerols using enzymes present in oat seeds (2006), J. Am. Oil Chem. Soc., 83, 1021-1025.
[Ishimaru 1979] Ishimaru, A. Purification and characterization of solubilized peroxygenase from microsomes of pea seeds (1979), J. Biol. Chem., 254, 8427-8433.
[Hanano 2006] Hanano, A.; Burcklen, M.; Flenet, M.; Ivancich, A.; Louwagie, M.; Garin, J.; Blee, E. Plant seed peroxygenase is an original heme-oxygenase with an EF-hand calcium binding motif (2006), J. Biol. Chem., 281, 33140-33151.
[Piazza 2003] Piazza, G.J.; Nunez, A.; Foglia, T.A. Epoxidation of fatty acids, fatty methyl esters, and alkenes by immobilized oat seed peroxygenase (2003), J. Mol. Catal. B, 21, 143-151.
[Lequeu 2003] Lequeu, J.; Fauconnier, M.L.; Chammai, A.; Bronner, R.; Blee, E. Formation of plant cuticle: evidence for the occurrence of the peroxygenase pathway (2003), Plant J., 36, 155-164.
[Partridge 2009] Partridge, M.; Murphy, D.J. Roles of a membrane-bound caleosin and putative peroxygenase in biotic and abiotic stress responses in Arabidopsis (2009), Plant Physiol. Biochem., 47, 796-806.
[Hamberg 1996] Hamberg, M.; Hamberg, G. Peroxygenase-catalyzed fatty acid epoxidation in cereal seeds. Sequential oxidation of linoleic acid into 9(S),12(S),13(S)-trihydroxy-10(E)-octadecenoic acid (1996), Plant Physiol., 110, 807-815.
[Blee 2012] Blee, E.; Flenet, M.; Boachon, B.; Fauconnier, M.L. A non-canonical caleosin from Arabidopsis efficiently epoxidizes physiological unsaturated fatty acids with complete stereoselectivity (2012), FEBS J., 279, 3981-3995.
[Kim 2011] Kim, Y.Y.; Jung, K.W.; Yoo, K.S.; Jeung, J.U.; Shin, J.S. A stress-responsive caleosin-like protein, AtCLO4, acts as a negative regulator of ABA responses in Arabidopsis (2011), Plant Cell Physiol., 52, 874-884.
[Meesapyodsuk 2011] Meesapyodsuk, D.; Qiu, X. A peroxygenase pathway involved in the biosynthesis of epoxy fatty acids in oat (2011), Plant Physiol., 157, 454-463.
[Shimada 2015] Shimada, T.L.; Hara-Nishimura, I. Leaf oil bodies are subcellular factories producing antifungal oxylipins (2015), Curr. Opin. Plant Biol., 25, 145-150 .
[Blee 2014] Blee, E.; Boachon, B.; Burcklen, M.; Le Guedard, M.; Hanano, A.; Heintz, D.; Ehlting, J.; Herrfurth, C.; Feussner, I.; Bessoule, J.J. The reductase activity of the Arabidopsis caleosin RESPONSIVE TO DESSICATION20 mediates gibberellin-dependent flowering time, abscisic acid sensitivity, and tolerance to oxidative stress (2014), Plant Physiol., 166, 109-124 .
[Hanano 2015] Hanano, A.; Bessoule, J.J.; Heitz, T.; Blee, E. Involvement of the caleosin/peroxygenase RD20 in the control of cell death during Arabidopsis responses to pathogens (2015), Plant Signal. Behav., 10, e991574 .
[Hanano 2021] Hanano, A.; Shaban, M.; Murphy, D.J. Functional involvement of caleosin/peroxygenase PdPXG4 in the accumulation of date palm leaf lipid droplets after exposure to dioxins (2021), Environ. Pollut., 281, 116966 .
[Brunetti 2021] Brunetti, S.C.; Arseneault, M.K.M.; Wright, J.A.; Wang, Z.; Ehdaeivand, M.R.; Lowden, M.J.; Rivoal, J.; Khalil, H.B.; Garg, G.; Gulick, P.J. The stress induced caleosin, RD20/CLO3, acts as a negative regulator of GPA1 in Arabidopsis (2021), Plant Mol. Biol., 107, 159-175 .
[Pineau 2021] Pineau, E.; Sauveplane, V.; Grienenberger, E.; Bassard, J.E.; Beisson, F.; Pinot, F. CYP77B1 a fatty acid epoxygenase specific to flowering plants (2021), Plant Sci., 307, 110905 .
[Rahman 2018b] Rahman, F.; Hassan, M.; Rosli, R.; Almousally, I.; Hanano, A.; Murphy, D.J. Evolutionary and genomic analysis of the caleosin/peroxygenase (CLO/PXG) gene/protein families in the Viridiplantae (2018), PLoS ONE, 13, e0196669 .
[Hanano 2018] Hanano, A.; Shaban, M.; Almousally, I.; Murphy, D.J. Identification of a dioxin-responsive oxylipin signature in roots of date palm involvement of a 9-hydroperoxide fatty acid reductase, caleosin/peroxygenase PdPXG2 (2018), Sci. Rep., 8, 13181 .